A compound

[Properties]
- Formula: C7H11N2O5R(C2H2NOR)n

[Reactions]
- this compound + Taurine <=> Peptide + 5-L-Glutamyl-taurine (R01687, EC 2.3.2.2)
- this compound + Amino acid <=> Peptide + 5-L-Glutamyl amino acid (R04159, EC 2.3.2.2)
- this compound + Se-Methyl-L-selenocysteine <=> Peptide + gamma-Glutamyl-Se-methylselenocysteine (R04935, EC 2.3.2.2)

This compound is (5-L-Glutamyl)-peptide.
KEGG compound C03193

[Comment]
- Generic compound in reaction hierarchy

[Cross-references]
- PubChem: 6070
